flgAMN
Escherichia coli K-12 MG1655, RegulonDB 14.5

Location: 1129414-1130863, reverse strand
Promoter sequences: the transcription start is the capital letter

Genes in order:
1. flgA (b1072): flagellar basal body P-ring formation protein FlgA
2. flgM (b1071): anti-sigma factor for FliA (σ28)
3. flgN (b1070): flagellar biosynthesis protein FlgN

Transcription units:
- flgM, flgN, from promoter flgMp (sigma28), start -37 from flgM, sequence gaatattcttataaacctgtaagctgttaaagattacccgtcccttgccgataaataagcAacacatgataaaagcgccct; repressed by CsgD. Unrated evidence.
- flgA, flgM, flgN, from promoter flgAp (sigma70), start -22 from flgA, sequence cgcaaaatgggtcgctatttatgccgttgatggtcattgcggacaggtacaattcacgttGtagaaatggctgggggcgaa; activated by FlhDC. Unrated evidence, PMID 1482109, 31271063.
